MNXR202355: [methyl-Co(III) methoxylated-aromatic-compound-specific corrinoid protein]--tetrahydrofolate methyltransferase

Reaction: (6S)-5,6,7,8-tetrahydrofolate + methyl-Co(III)-[methoxylated-aromatic-compound-specific corrinoid protein] = (6S)-5-methyl-5,6,7,8-tetrahydrofolate + Co(I)-[methoxylated-aromatic-compound-specific corrinoid protein]
Not balanced or not checked.
EC numbers: 2.1.1.385 ([methyl-Co(III) methoxylated-aromatic-compound-specific corrinoid protein]--tetrahydrofolate methyltransferase)

The same reaction in each source database:
- Rhea 75871: methyl-Co(III)-[methoxylated-aromatic-compound-specific corrinoid protein] + (6S)-5,6,7,8-tetrahydrofolate = Co(I)-[methoxylated-aromatic-compound-specific corrinoid protein] + (6S)-5-methyl-5,6,7,8-tetrahydrofolate + H(+)
